A KEGG ortholog group

## Pathways
- Kaposi sarcoma-associated herpesvirus infection (map05167)
- Viral carcinogenesis (map05203)

## Networks
- Kaposi sarcoma-associated herpesvirus (KSHV) (nt06164)
- Cell cycle (cancer) (nt06230)
- TLR signaling (nt06517)
- KSHV vIRF1/2 to TLR3-IRF3 signaling pathway (N00161)
- KSHV vIRF1/3 to p21-cell cycle G1/S (N00167)

## Functional classification
- KEGG Orthology (KO) > Brite Hierarchies > Viral protein families > Viral proteins
- Viral proteins > dsDNA viruses > Kaposi's sarcoma-associated herpesvirus (Human herpesvirus 8)

This ortholog is KSHV interferon regulatory factor-like protein 1.
KEGG ortholog K21653
Symbol: vIRF1, K9

## References
- Zimring JC et al. Human herpesvirus 8 encodes an interferon regulatory factor (IRF) homolog that represses IRF-1-mediated transcription. J Virol 72:701-7 (1998) PMID:9420276
